Possible Homo sapiens genes, matched automatically to the figure's text: AFP, PTEN, SRC, CXCR4, MTOR

Caption: HBV infection stimulates the expression of AFP, which binds to PTEN and attenuates its function, thus activating the PI3K/AKT/mTOR pathway and promoting the HBx-induced expression of Ras, Src, and CXCR4 in hepatocytes, and collectively driving malignant transformation of liver cells.
Paper: Hepatitis B virus X protein induces expression of alpha-fetoprotein and activates PI3K/mTOR signaling pathway in liver cells. Mingyue Zhu, et al. Oncotarget. 2015 May 20;6(14):12196-12208. PMC4494932, Figure 6
Pathway figure: Hepatitis B virus X protein induces expression of alpha-fetoprotein and activates PI3K/mTOR signaling pathway in liver cells
